Laminarine Metabolism in Thermotoga maritima MSB8
Subsystem of Published model T_Maritima, a genome-scale metabolic model of Thermotoga maritima MSB8. It holds 2 reactions and 3 genes.
The model file names no subsystems; reactions are grouped by the subsystem or pathway that their identifiers have in BiGG, VMH, KEGG or MetaCyc, so a group may be only a fragment of its pathway.

1. laminaribiase
   H2O + Laminaribiose => 2 D-Glucose  (cytoplasm)
   Genes: TM_0025 or TM_0076

2. Laminarinase (extracellular)
   14 H2O + laminarin (n=30 repeat units, beta -1,3 glc) => 15 Laminaribiose  (extracellular)
   Genes: TM_0024